Type: chemical
Organism: Homo sapiens

Targets:
[this chemical] down-regulates TGFBR1 by chemical inhibition. Other

Regulator: 6-[2-tert-butyl-5-(6-methyl-2-pyridinyl)-1H-imidazol-4-yl]quinoxaline
Identifier: CHEBI:91391